The networks of factors (genes product, hormones, and metabolites) potentially involved in the regulation of milk protein synthesis in lactating bovine mammary tissue
Gene Networks Driving Bovine Mammary Protein Synthesis During the Lactation Cycle. Massimo Bionaz, et al. Bioinform Biol Insights. 2011;5:83-98. PMC3118679, F1

Model of the networks of factors (genes product, hormones, and metabolites) potentially involved in the regulation of milk protein synthesis in lactating bovine mammary tissue. The network includes the transport of AA and glucose, insulin signaling and activation of protein synthesis through mTOR (mTORC1) pathway, the activation of mTOR pathway by Leu and vps34, the mTOR inhibition through the tuberous sclerosis (TSC), GSK3A, TP53, and AMPK signaling. Non-essential AA are filled with pink, essential AA (EAA) of group I (EAA where the mammary up-take approximates the output in milk protein) are filled in light blue, while EAA of group II (the mammary up-take is in large excess compared to the milk protein output) are filled in white with red font.,,, The detailed description of the network is reported in Additional file 1. Not reported in the model is the function of MAPK signaling in protein synthesis. Not depicted is also the role of GH and IGF1 on milk protein synthesis regulation through mTOR.,Notes: *denotes proteins where the gene expression was measured in the present experiment. The arrows denote activation (can be phosphorylation/activation →; molecular movement/transport [Ȳ]; induction of gene expression [----➢]) or inhibition (—|). Full name of genes and proteins not reported here are in . Red small round objects denote phosphorylation.

Automatic matches of the figure's words to Homo sapiens gene names (unchecked): INSR, IRS1, LARS2, MT-TA, RHEB, MTOR, LALBA, EIF4E, ELF3, ELF2, EEF2, EEF2K, RPS6, CSN3, ELF5, STAT5B, JAK2
